Organism: Homo sapiens

Regulation collected from pathway and interaction resources:
1. REST (RE1-silencing transcription factor) represses transcription of [this gene product] [ExTRI, NTNU.Curated; PMID 24098490]
2. Transcription factors without a cited paper, each regulates transcription of [this gene product]: E2F4 [HOCOMOCO, JASPAR, PAZAR, RegNetwork, TRED, DoRothEA confidence A]
3. hsa-miR-205-5p targets the mRNA of [this gene product] [miRTarBase; PMID 24098490]
4. hsa-miR-27b targets the mRNA of [this gene product] [miRTarBase; PMID 27363334]
5. hsa-miR-513b-3p targets the mRNA of [this gene product] [ncRDeathDB; PMID 25095979]
6. hsa-miR-513b-5p targets the mRNA of [this gene product] [miRTarBase, ncRDeathDB; PMID 25095979]
7. Binding partners, no direction known: SDCBP [HuRI, IntAct; PMID 25416956, 31515488, 32296183]

Intercellular roles and location: intracellular

Target: HMGB3
Identifier: O15347
Protein name: High mobility group protein B3